NKCT1 protein, Naja kaouthia
Rattus norvegicus, Comparative Toxicogenomics Database, MeSH C000591546

NKCT1 protein, Naja kaouthia results in increased expression of protein:
- Bax, Casp3, Casp9 (PMID 27836789)

NKCT1 protein, Naja kaouthia results in decreased expression of protein:
- Bcl2 (PMID 27836789)

Interactions in context:
- [Gold binds to NKCT1 protein, Naja kaouthia] which results in increased expression of BAX protein (PMID 27836789)
- [Gold binds to NKCT1 protein, Naja kaouthia] which results in decreased expression of BCL2 protein (PMID 27836789)
- [Gold binds to NKCT1 protein, Naja kaouthia] which results in increased expression of CASP3 protein (PMID 27836789)
- [Gold binds to NKCT1 protein, Naja kaouthia] which results in increased expression of CASP9 protein (PMID 27836789)

Effects on cell and tissue processes:
- [Gold binds to NKCT1 protein, Naja kaouthia] which results in increased apoptotic process, in Brain, Cell Line, Tumor (PMID 27836789)
- [Gold binds to NKCT1 protein, Naja kaouthia] which results in decreased cell population proliferation, in Brain, Cell Line, Tumor (PMID 27836789)
- [Gold binds to NKCT1 protein, Naja kaouthia] which results in decreased cell population proliferation, in Hep G2 Cells (PMID 27836789)
- [Gold binds to NKCT1 protein, Naja kaouthia] which results in decreased cell population proliferation, in MCF-7 Cells (PMID 27836789)
- [Gold binds to NKCT1 protein, Naja kaouthia] which results in decreased cell population proliferation, in Lung, Cell Line, Tumor (PMID 27836789)
- NKCT1 protein, Naja kaouthia results in decreased cell population proliferation, in Brain, Cell Line, Tumor (PMID 27836789)
- NKCT1 protein, Naja kaouthia results in decreased cell population proliferation, in Hep G2 Cells (PMID 27836789)
- NKCT1 protein, Naja kaouthia results in decreased cell population proliferation, in MCF-7 Cells (PMID 27836789)
- NKCT1 protein, Naja kaouthia results in decreased cell population proliferation, in Lung, Cell Line, Tumor (PMID 27836789)
- [Gold binds to NKCT1 protein, Naja kaouthia] which results in increased negative regulation of mitotic cell cycle, in Brain, Cell Line, Tumor (PMID 27836789)
- [Gold binds to NKCT1 protein, Naja kaouthia] which results in increased release of cytochrome c from mitochondria, in Brain, Cell Line, Tumor (PMID 27836789)
- NKCT1 protein, Naja kaouthia results in increased release of cytochrome c from mitochondria, in Brain, Cell Line, Tumor (PMID 27836789)
